Caption: Schematic diagram of signal transmission among related proteins in QS signaling pathway, where the red box refers to autoinducer synthetase sensors, the black box refers to the phosphor-transfer regulation pathway, and the yellow box refers to the mechanism of bioluminescence regulation. (Note: there are LuxS/LuxPQ and CqsA/CqsS in V. cholerae; LuxM(AinS)/LuxN(AinR), LuxS/LuxPQ, and CqsA/CqsS in V. harveyi; and LuxI/LuxR, LuxM(AinS)/LuxN(AinR), and LuxS/LuxPQ in A. fischeri; HapR in V. cholerae does not regulate bioluminescence, while LitR in A. fischeri. regulates bioluminescence.).
Paper: Protein Model and Function Analysis in Quorum-Sensing Pathway of Vibrio qinghaiensis sp.-Q67. Ze-Jun Wang, et al. Biology (Basel). 2021 Jul;10(7):638. PMC8301110, F1
Pathway figure: Protein Model and Function Analysis in Quorum-Sensing Pathway of Vibrio qinghaiensis sp.-Q67
